Reaction: a reduced two electron carrier (MNXM36) + 2-Oxo-carboxylates (MNXM481104) = 2R-hydroxy-carboxylates (MNXM481880) + Acceptor (MNXM8975)
Not balanced or not checked.
Compounds:
- a reduced two electron carrier (MNXM36; metacycM:Donor-H2), H4*, charge 0, SMILES [H][*]([H])([H])[H]
- 2-Oxo-carboxylates (MNXM481104; seedM:cpd21904), C2O3*, charge -1, SMILES [*]C(=O)C(=O)[O-]
- 2R-hydroxy-carboxylates (MNXM481880; seedM:cpd21991), C2H2O3*, charge -1, SMILES [*][C@@H](O)C(=O)[O-]
- Acceptor (MNXM8975; keggC:C00028)

The same reaction in each source database:
- ModelSEED: 2R-hydroxy-carboxylates + Acceptor = H+ + 2-Oxo-carboxylates + Donor-H2

Names: HVOR; (2R)-hydroxy-carboxylate:acceptor oxidoreductase; (2R)-hydroxycarboxylate-viologen-oxidoreductase; 1.1.99.30-RXN.c; 2-oxo-acid reductase; 2-oxoacid reductase
EC numbers: 1.1.99.30 (2-oxo-acid reductase)
Source identifiers: ModelSEED rxn16996
MetaNetX MNXR173910
